Bacitracin
KEGG drug group DG00400

Class:
  Antibacterial
  DG01579  Polypeptide antibiotic

Members:
  D00128  Bacitracin (JP19/USP/INN)
  D03047  Bacitracin methylenedisalicylate (USP)
  D03048  Bacitracin zinc (USP)

Comment:
  ATC code: D06AX05 J01XX10 R02AB04 S01AA32
